RHEA:39459: 3-oxo-(7Z,10Z,13Z,16Z,19Z)-docosapentaenoyl-CoA + NADPH + H(+) = (3R)-hydroxy-(7Z,10Z,13Z,16Z,19Z)-docosapentaenoyl-CoA + NADP(+)

Left side:
- 3-oxo-(7Z,10Z,13Z,16Z,19Z)-docosapentaenoyl-CoA [(7Z,10Z,13Z,16Z,19Z)-3-oxodocosapentaenoyl-CoA(4−)]: CHEBI:73863; formula C43H62N7O18P3S, charge -4; SMILES CC/C=C\C/C=C\C/C=C\C/C=C\C/C=C\CCCC(=O)CC(=O)SCCNC(=O)CCNC(=O)[C@H](O)C(C)(C)COP(=O)([O-])OP(=O)([O-])OC[C@H]1O[C@@H](n2cnc3c(N)ncnc32)[C@H](O)[C@@H]1OP(=O)([O-])[O-]
- NADPH [NADPH(4−)]: CHEBI:57783; formula C21H26N7O17P3, charge -4; SMILES NC(=O)C1=CN([C@@H]2O[C@H](COP(=O)([O-])OP(=O)([O-])OC[C@H]3O[C@@H](n4cnc5c(N)ncnc54)[C@H](OP(=O)([O-])[O-])[C@@H]3O)[C@@H](O)[C@H]2O)C=CC1
- H(+) [hydron]: CHEBI:15378; formula H, charge 1; SMILES [H+]
Right side:
- (3R)-hydroxy-(7Z,10Z,13Z,16Z,19Z)-docosapentaenoyl-CoA [(3R,7Z,10Z,13Z,16Z,19Z)-3-hydroxydocosapentaenoyl-CoA(4−)]: CHEBI:76460; formula C43H64N7O18P3S, charge -4; SMILES CC/C=C\C/C=C\C/C=C\C/C=C\C/C=C\CCC[C@@H](O)CC(=O)SCCNC(=O)CCNC(=O)[C@H](O)C(C)(C)COP(=O)([O-])OP(=O)([O-])OC[C@H]1O[C@@H](n2cnc3c(N)ncnc32)[C@H](O)[C@@H]1OP(=O)([O-])[O-]
- NADP(+) [NADP(3−)]: CHEBI:58349; formula C21H25N7O17P3, charge -3; SMILES NC(=O)c1ccc[n+]([C@@H]2O[C@H](COP(=O)([O-])OP(=O)([O-])OC[C@H]3O[C@@H](n4cnc5c(N)ncnc54)[C@H](OP(=O)([O-])[O-])[C@@H]3O)[C@@H](O)[C@H]2O)c1
Reaction SMILES (left to right): CC/C=C\C/C=C\C/C=C\C/C=C\C/C=C\CCCC(=O)CC(=O)SCCNC(=O)CCNC(=O)[C@H](O)C(C)(C)COP(=O)([O-])OP(=O)([O-])OC[C@H]1O[C@@H](N2C=NC3=C2N=CN=C3N)[C@H](O)[C@@H]1OP(=O)([O-])[O-].NC(=O)C1=CN([C@@H]2O[C@H](COP(=O)([O-])OP(=O)([O-])OC[C@H]3O[C@@H](N4C=NC5=C4N=CN=C5N)[C@H](OP(=O)([O-])[O-])[C@@H]3O)[C@@H](O)[C@H]2O)C=CC1.[H+]>>CC/C=C\C/C=C\C/C=C\C/C=C\C/C=C\CCC[C@@H](O)CC(=O)SCCNC(=O)CCNC(=O)[C@H](O)C(C)(C)COP(=O)([O-])OP(=O)([O-])OC[C@H]1O[C@@H](N2C=NC3=C2N=CN=C3N)[C@H](O)[C@@H]1OP(=O)([O-])[O-].NC(=O)C1=CC=C[N+]([C@@H]2O[C@H](COP(=O)([O-])OP(=O)([O-])OC[C@H]3O[C@@H](N4C=NC5=C4N=CN=C5N)[C@H](OP(=O)([O-])[O-])[C@@H]3O)[C@@H](O)[C@H]2O)=C1
Status: approved, chemically balanced.
Gene Ontology function: GO:0018454 acetoacetyl-CoA reductase activity
Specific form of: a long-chain (3R)-hydroxyacyl-CoA + NADP(+) = a long-chain 3-oxo-fatty acyl-CoA + NADPH + H(+) (RHEA:87639)

Enzymes curated in Swiss-Prot (7 proteins, 7 organisms):
- Homo sapiens (Human): HSD17B12, Very-long-chain 3-oxoacyl-CoA reductase (Q53GQ0; experimental; PMID:12482854)
- Anas platyrhynchos (Mallard) (Anas boschas): HSD17B12, Very-long-chain 3-oxoacyl-CoA reductase (O57314; by similarity)
- Bos taurus (Bovine): HSD17B12, Very-long-chain 3-oxoacyl-CoA reductase (Q5E9H7; by similarity)
- Macaca fascicularis (Crab-eating macaque) (Cynomolgus monkey): HSD17B12, Very-long-chain 3-oxoacyl-CoA reductase (Q4R5G7; by similarity)
- Mus musculus (Mouse): Hsd17b12, Very-long-chain 3-oxoacyl-CoA reductase (O70503; by similarity)
- Rattus norvegicus (Rat): Hsd17b12, Very-long-chain 3-oxoacyl-CoA reductase (Q6P7R8; by similarity)
- Xenopus tropicalis (Western clawed frog) (Silurana tropicalis): hsd17b12, Very-long-chain 3-oxoacyl-CoA reductase (Q28IU1; by similarity)

Literature: PMID:12482854
